Data on one enzyme class from the literature (BRENDA) (part 2 of 2)
Reaction: L-lysine + 2-oxoglutarate = (S)-2-amino-6-oxohexanoate + L-glutamate

Variants:
- fusion protein of enzyme to green fluorescent protein, study of temporal and spatial distribution of enzyme; Streptomyces clavuligerus [Khetan 2000]
- E243A (mutation in acive-site residue. Mutant retains activity, but binds alpha-ketoglutarate in a different conformation); Mycobacterium tuberculosis [Tripathi 2015]
- N328A (mutation in acive-site residue. Mutant binds pyridoxal 5'-phospate but is inactive); Mycobacterium tuberculosis [Tripathi 2015]
- T330A (mutation in acive-site residue, mutant cannot bind pyridoxal 5'-phospate and is inactive); Mycobacterium tuberculosis [Tripathi 2015]
- T330S (mutation in acive-site residue, mutant cannot bind pyridoxal 5'-phospate and is inactive); Mycobacterium tuberculosis [Tripathi 2015]

Subunits:
- x * 49890, calculated, x * 48900, SDS-PAGE; Streptomyces clavuligerus [Wu 2007]
- dimer (2 * 40000, SDS-PAGE); Cyberlindnera jadinii [Hammer 1992]
- dimer (2 * 53000, SDS-PAGE, 2 * 53300, deduced from gene sequence); [Flavobacterium] lutescens [Fujii 2000]
- dimer (gel filtration); Mycobacterium tuberculosis [Tripathi 2006, Mani Tripathi 2006]
- tetramer (1 * 24000 (A) + 1 * 28000 (B1) + 1 * 28000 (B2) + 1 * 45000-46000 (C), SDS-disc gel electrophoresis, gel filtration in presence of 6 M guanidine-HCl, equilibrium centrifugation in presence of 6 M urea); [Flavobacterium] lutescens [Tanizawa 1985, Yagi 1980a]

Molecular weight:
- 110000 Da (native PAGE); [Flavobacterium] lutescens [Fujii 2000]
- 116000 Da (sedimentation equilibrium method); [Flavobacterium] lutescens [Soda 1968b, Soda 1971]
- 24000 Da (1 * 24000 (A) + 1 * 28000 (B1) + 1 * 28000 (B2) + 1 * 45000-46000 (C), SDS-disc gel electrophoresis, gel filtration in presence of 6 M guanidine-HCl, equilibrium centrifugation in presence of 6 M urea); [Flavobacterium] lutescens [Tanizawa 1985, Yagi 1980a]
- 28000 Da (1 * 24000 (A) + 1 * 28000 (B1) + 1 * 28000 (B2) + 1 * 45000-46000 (C), SDS-disc gel electrophoresis, gel filtration in presence of 6 M guanidine-HCl, equilibrium centrifugation in presence of 6 M urea); [Flavobacterium] lutescens [Tanizawa 1985, Yagi 1980a]
- 40000 Da (2 * 40000, SDS-PAGE); Cyberlindnera jadinii [Hammer 1992]
- 48810 Da (lysine epsilon-aminotransferase is a 450 amino acid protein); Actinomyces sp. [Liras 2009]
- 48900 Da (x * 49890, calculated, x * 48900, SDS-PAGE); Streptomyces clavuligerus [Wu 2007]
- 49800 Da (SDS-PAGE); Streptomyces clavuligerus [Wu 2007]
- 49890 Da (calculated from sequence of cDNA); Streptomyces clavuligerus [Wu 2007]
- 49890 Da (x * 49890, calculated, x * 48900, SDS-PAGE); Streptomyces clavuligerus [Wu 2007]
- 50000 Da (SDS-PAGE); Mycobacterium tuberculosis [Tripathi 2006, Mani Tripathi 2006]
- 51300 Da (gel filtration); Streptomyces clavuligerus [Romero 1997]
- 53000 Da (2 * 53000, SDS-PAGE, 2 * 53300, deduced from gene sequence); [Flavobacterium] lutescens [Fujii 2000]
- 53300 Da (2 * 53000, SDS-PAGE, 2 * 53300, deduced from gene sequence); [Flavobacterium] lutescens [Fujii 2000]
- 83000 Da (gel filtration); Cyberlindnera jadinii [Hammer 1992]

pH optimum:
- 6.5-7.5; Streptomyces clavuligerus [Wu 2007]
- 6.5-7.5 (broad); Streptomyces clavuligerus [Wu 2007]
- 7-7.5; Streptomyces clavuligerus [Romero 1997]
- 7.2 (assay at); Mycobacterium tuberculosis [Reshma 2017]
- 7.5 (substrates L-ornithine + 2-oxoglutarate); [Flavobacterium] lutescens [Soda 1968b, Soda 1971]
- 8.3-8.5 (substrates lysine + 2-oxoglutarate); [Flavobacterium] lutescens [Soda 1968b, Soda 1971]
- 8.5; Cyberlindnera jadinii [Hammer 1992]
- 9 (substrate S-(2-aminoethyl)-L-cysteine); [Flavobacterium] lutescens [Soda 1971]

pH range:
- 6-9.5 (about 40% of maximum activity at pH 6 and pH 9.5, substrates ornithine + 2-oxoglutarate); [Flavobacterium] lutescens [Soda 1968b]
- 7-10 (pH 7: about 50% of maximum activity, pH 10: about 30% of maximum activity); [Flavobacterium] lutescens [Soda 1968b]
- 7.2-10.2 (about 50% of maximum activity at pH 7.2 and pH 10.2); Cyberlindnera jadinii [Hammer 1992]

Temperature optimum:
- 25 °C; Streptomyces clavuligerus [Wu 2007]
- 30 °C; Streptomyces clavuligerus [Romero 1997]
- 37 °C; Flavobacterium fuscum, [Flavobacterium] lutescens [Soda 1968a, Soda 1971]
- 37 °C (assay at); Cyberlindnera jadinii, Mycobacterium tuberculosis [Hammer 1992, Reshma 2017]
- 40 °C; Cyberlindnera jadinii [Hammer 1992]

pH stability:
- 6-7.5 (55°C, 5 min, stable, partially purified enzyme); [Flavobacterium] lutescens [Soda 1968b]

Thermal stability:
- pyridoxal 5'-phosphate, 0.1 mM, or 2-mercaptoethanol, 0.02%, protects against heat inactivation; [Flavobacterium] lutescens [Soda 1968b]
- 50.6 °C (melting temperature); Mycobacterium tuberculosis [Devi 2015]
- 52.1 °C (melting temperature in presence of inhibitor 4-ethoxy-2-phenyl-2,3-dihydro-1,3-thiazole-5-carboxamide); Mycobacterium tuberculosis [Devi 2015]
- 55 °C (pH 6.0-7.5, 5 min, stable, partially purified enzyme); [Flavobacterium] lutescens [Soda 1968b]

Stability:
- pyridoxal 5'-phosphate, 0.1 mM, or 2-mercaptoethanol, 0.02%, protects against heat inactivation; [Flavobacterium] lutescens [Soda 1968b]

Storage:
- 0-5°C, crystalline enzyme, 0.2 M potassium phosphate buffer, pH 7.2, 50% saturation of ammonium sulfate, 0.1 mM pyridoxal 5'-phosphate, 0.01% 2-mercaptoethanol, stable for several weeks; [Flavobacterium] lutescens [Soda 1971]

Crystal structure:
- docking experiments based on crystal structure PDB code 2CJH in order to identify enzyme inhibitors; Mycobacterium tuberculosis [Dube 2008]
- hanging drop vapour diffusion method in 0.1 M trisodium citrate dihydrate solution containing 0.2 M ammonium acetate and 25% PEG 4000 in the pH range 5.4-6.0; Mycobacterium tuberculosis [Tripathi 2006]
- molecular docking of inhibitors 4-methoxy-2-(pyridin-4-yl)-2,3-dihydro-1,3-thiazole-5-carboxylic acid, 2-phenyl-4-(prop-2-yn-1-yloxy)-2,3-dihydro-1,3-thiazole-5-carboxylic acid, 4-ethoxy-2-phenyl-2,3-dihydro-1,3-thiazole-5-carboxamide. Ligands are found in the vicinity of the Arg422, Gln274, Lys300, Arg170, Phe167, Glu243 amino acid residues. Compounds can make favourable interactions with important amino acid residues such as Arg170, Arg440, and Lys300; Mycobacterium tuberculosis [Devi 2015]
- strcutures of mutants T330S, E243A, N328A, to 2.7-1.95 A resolution; Mycobacterium tuberculosis [Tripathi 2015]

Cloning:
- expressed in Escherichia coli BL21-DE3; Sphingomonas paucimobilis [Hanson 2011]
- expressed in Escherichia coli strain JM109; Streptomyces clavuligerus [Wu 2007]
- expression in Escherichia coli; Streptomyces clavuligerus [Wu 2007]

Purification:
- lysine epsilon-aminotransferase is partially purified from a high-producing strain of Streptomyces lactamdurans; Actinomyces sp. [Liras 2009]
- Ni2+-IDA column chromatography and Superdex S-200 gel filtration; Mycobacterium tuberculosis [Tripathi 2006]
- partial; Flavobacterium fuscum, Streptomyces clavuligerus [Soda 1968a, Romero 1997]
- Sephacryl S-200 gel filtration; Streptomyces clavuligerus [Wu 2007]

Application:
- biotechnology (production of beta-lactam antibiotics); Actinomyces sp. [Liras 2009]
- nutrition (enzyme is involved in generation of mousy off-flavors in wine. Enzymic product 2-aminoadipate 6-semialdehyde is further transformed to 1-piperideine-6-carboxylic acid, which may react with methylglyoxal to generate the acylated N-heterocyclic odorant 2-acetyltetrahydropyridine); Streptomyces clavuligerus [Wu 2007]

Specific activity (µmol/min/mg):
- additional information; [Flavobacterium] lutescens [Yagi 1980b]

Temperature Stability [°C]:
- 65 5 min, activated by heat treatment; [Flavobacterium] lutescens [Yagi 1980b]
- 75 5 min, inactivation; [Flavobacterium] lutescens [Yagi 1980b]

Enzyme: EC 2.6.1.36: L-lysine 6-transaminase.
Names used:
- L-lysine-epsilon-aminotransferase; Streptomyces clavuligerus, Sphingomonas paucimobilis [Wu 2007, Hanson 2011]
- LAT; Mycobacterium tuberculosis, Streptomyces clavuligerus, Actinomyces sp., Saccharopolyspora erythraea [Tripathi 2006, Wu 2007, Mani Tripathi 2006, Liras 2009, Tripathi 2015, Seo 2016, Reshma 2017]
- lysine epsilon-aminotransferase; Mycobacterium tuberculosis, Actinomyces sp. [Tripathi 2006, Mani Tripathi 2006, Liras 2009]
- lysine-epsilon-aminotransferase; Mycobacterium tuberculosis [Reshma 2017]
- Rv3290c; Mycobacterium tuberculosis [Duan 2016]

References:
[Soda 1968a] Soda, K.; Misono, H.; Yamamoto, T. L-Lysine:alpha-ketoglutarate aminotransferase. I. Identification of a product, delta-1-piperideine-6-carboxylic acid (1968), Biochemistry, 7, 4102-4109.
[Soda 1968b] Soda, K.; Misono, H. L-Lysine:alpha-ketoglutarate aminotransferase. II. Purification, crystallization, and properties (1968), Biochemistry, 7, 4110-4119.
[Soda 1971] Soda, K.; Misono, H. L-Lysine-ketoglutarate aminotransferase (Acetobacter liquidum) (1971), Methods Enzymol., 17B, 222-228.
[Tanizawa 1985] Tanizawa, K.; Yoshimura, T.; Soda, K. L-Lysine transaminase from Flavobacterium lutescens (1985), Methods Enzymol., 113, 96-102.
[Yagi 1980a] Yagi, T.; Misono, H.; Kurihara, N.; Yamamoto, T.; Soda, K. L-Lysine: 2-oxoglutarate 6-aminotransferase. Subunit structure composed of non-identical polypeptides and pyridoxal 5-phosphate-binding subunit (1980), J. Biochem., 87, 1395-1402.
[Yagi 1980b] Yagi, T.; Yamamoto, T.; Soda, K. A novel purification procedure of L-lysine 6-aminotransferase from Flavobacterium lutescence (1980), Biochim. Biophys. Acta, 614, 63-70.
[Hammer 1992] Hammer, T.; Bode, R. Purification and characterization of an inducible L-lysine: 2-oxoglutarate 6-aminotransferase from Candida utilis (1992), J. Basic Microbiol., 32, 21-27.
[Fujii 2000] Fujii, T.; Narita, T.; Agematu, H.; Agata, N.; Isshiki, K. Characterization of L-lysine 6-aminotransferase and its structural gene from Flavobacterium lutescens IFO3084 (2000), J. Biochem., 128, 391-397.
[Khetan 2000] Khetan, A.; Hu, W.S.; Sherman, D.H. Heterogeneous distribution of lysine 6-aminotransferase during cephamycin C biosynthesis in Streptomyces clavuligerus demonstrated using green fluorescent protein as a reporter (2000), Microbiology, 146, 1869-1880.
[Romero 1997] Romero, J.; Martin, J.F.; Liras, P.; Demain, A.L.; Rius, N. Partial purification, characterization and nitrogen regulation of the lysine epsilon-aminotransferase of Streptomyces clavuligerus (1997), J. Ind. Microbiol. Biotechnol., 18, 241-246.
[Tripathi 2006] Tripathi, S.M.; Ramachandran, R. Overexpression, purification and crystallization of lysine epsilon-aminotransferase (Rv3290c) from Mycobacterium tuberculosis H37Rv (2006), Acta Crystallogr. Sect. F, F62, 572-575.
[Wu 2007] Wu, M.L.; Chen, J.H.; Ho, C.T.; Huang, T.C. Synthesis of 1-piperideine-6-carboxylic acid produced by L-lysine-epsilon-aminotransferase from the Streptomyces clavuligerus gene expressed in Escherichia coli (2007), J. Agric. Food Chem., 55, 1767-1772.
[Mani Tripathi 2006] Mani Tripathi, S.; Ramachandran, R. Direct evidence for a glutamate switch necessary for substrate recognition: crystal structures of lysine epsilon-aminotransferase (Rv3290c) from Mycobacterium tuberculosis H37Rv (2006), J. Mol. Biol., 362, 877-886.
[Dube 2008] Dube, D.; Tripathi, S.M.; Ramachandran, R. Identification of in vitro inhibitors of Mycobacterium tuberculosis lysine epsilon-aminotransferase by pharmacophore mapping and three-dimensional flexible searches (2008), Med. Chem. Res., 17, 182-188.
[Liras 2009] Liras, P.; Demain, A.L. Enzymology of beta-lactam compounds with cephem structure produced by actinomycete (2009), Methods Enzymol., 458, 401-429.
[Hanson 2011] Hanson, R.L.; Johnston, R.M.; Goldberg, S.L.; Parker, W.L.; Patel, R.N. Enzymatic preparation of 5-hydroxy-L-proline, N-Cbz-5-hydroxy-L-proline, and N-Boc-5-hydroxy-L-proline from (alpha-N-protected)-L-ornithine using a transaminase or an amine oxidase (2011), Enzyme Microb. Technol., 48, 445-453.
[Tripathi 2015] Tripathi, S.; Agarwal, A.; Ramachandran, R. Mutational analysis of Mycobacterium tuberculosis lysine epsilon-aminotransferase and inhibitor co-crystal structures, reveals distinct binding modes (2015), Biochem. Biophys. Res. Commun., 463, 154-160.
[Seo 2016] Seo, J.H.; Kim, E.M.; Chae, A.; Kim, B.G. Lysine epsilon-aminotransferases: kinetic constants, substrate specificities, and the variation in active site residues (2016), Enzyme Microb. Technol., 84, 11-16.
[Duan 2016] Duan, X.; Li, Y.; Du, Q.; Huang, Q.; Guo, S.; Xu, M.; Lin, Y.; Liu, Z.; Xie, J. Mycobacterium lysine epsilon-aminotransferase is a novel alarmone metabolism related persister gene via dysregulating the intracellular amino acid level (2016), Sci. Rep., 6, 19695.
[Devi 2015] Devi, P.; Sridevi, J.; Kakan, S.; Saxena, S.; Jeankumar, V.; Soni, V.; Anantaraju, H.; Yogeeswari, P.; Sriram, D. Discovery of novel lysine ?-aminotransferase inhibitors: An intriguing potential target for latent tuberculosis. (2015), Tuberculosis, 95, 786-794.
[Reshma 2017] Reshma, R.; Jeankumar, V.; Kapoor, N.; Saxena, S.; Bobesh, K.; Vachaspathy, A.; Kolattukudy, P.; Sriram, D. Mycobacterium tuberculosis lysine-epsilon-aminotransferase a potential target in dormancy Benzothiazole based inhibitors (2017), Bioorg. Med. Chem., 25, 2761-2771 .